Compound: Dopamine quinone
KEGG compound C17755

## Properties
* Formula: C8H9NO2
* Exact mass: 151.0633
* Mol weight: 151.16

## Reactions
* 2 Dopamine + Oxygen <=> 2 Dopamine quinone + 2 H2O (R08832, EC 1.10.3.-)
* Dopamine quinone <=> 2-Descarboxy-cyclo-dopa (R08833)

## Pathways
* Betalain biosynthesis (map00965)
* Parkinson disease (map05012)

## Cross-references
* CAS: 50673-96-6
* PubChem: 96024082
* NIKKAJI: J646.351G
